Organism: Homo sapiens
Assembly: Homodimer

Components:
1. HEXA (Beta-hexosaminidase subunit alpha, UniProt P06865), 2 copies

EC: 3.2.1.52
Rhea reactions: RHEA:64384, RHEA:64372, RHEA:47968, RHEA:47940, RHEA:48276
Evidence: biological system reconstruction evidence based on paralogy evidence used in manual assertion (ECO:0005546)
References: PMID 16698036, PMID 25645918, PMID 11707436, PMID 6458607

Complex: Beta-hexosaminidase S complex
Complex Portal accession: CPX-687
Also called: HEX S complex

Hydrolyses the terminal non-reducing N-acetyl-D-hexosamine residues, such as N-acetylglucosamine and N-acetylgalactosamine, which are beta-linked to oligosaccharides, glycolipids, glycoproteins, and glycosaminoglycans (GAGs). Facilitates the degradation of GAGs in lysosomes of the central and peripheral nervous system. Member of the Family 20 glycoside hydrolases (glycosidase). Active on water-soluble and amphiphilic glycoconjugates such as sulfated GAG fragments, and the sulfated glycosphingolipid SM2 (CHEBI:90163). Works in association with the GM2A protein (P17900) and enhanced by the presence of anionic phospholipids, such as bis(monoacylglycero)phosphate.

Gene Ontology: beta-N-acetylhexosaminidase complex (GO:1905379); lysosomal lumen (GO:0043202); glycosaminoglycan metabolic process (GO:0030203); beta-N-acetylhexosaminidase activity (GO:0004563)